Organism: Salmonella enteritidis PT4 (strain P125109)

Sub-pathway: AMP from ADP
Step 1 of 1: Adenylate kinase, gene adk (SEN0469), UniProt B5QU77, EC 2.7.4.3
  AMP + ATP = 2 ADP [RHEA:12973]
  Location: Cytoplasm
  Evidence for the pathway: by sequence model

Sub-pathway: AMP from adenine
Step 1 of 1: Adenine phosphoribosyltransferase, gene apt (SEN0464), UniProt B5QU72, EC 2.4.2.7
  AMP + diphosphate = 5-phospho-alpha-D-ribose 1-diphosphate + adenine [RHEA:16609]
  Location: Cytoplasm
  Function: Catalyzes a salvage reaction resulting in the formation of AMP, that is energically less costly than de novo synthesis.
  Evidence for the pathway: by sequence model

Pathway: AMP biosynthesis via salvage pathway (purine metabolism) in Salmonella enteritidis PT4 (strain P125109).
